Air Pollutants (part 22 of 49)
Mus musculus, Comparative Toxicogenomics Database, MeSH D000393

- [Air Pollutants results in increased abundance of [Ozone co-treated with Soot]] which results in decreased expression of ITPRIPL1 mRNA (PMID 34911549)
- [Air Pollutants results in increased abundance of [Ozone co-treated with Soot]] which results in decreased expression of IVD mRNA (PMID 34911549)
- [Air Pollutants results in increased abundance of Ozone] which results in decreased expression of IZUMO4 mRNA (PMID 27106289)
- [Air Pollutants results in increased abundance of [Ozone co-treated with Soot]] which results in decreased expression of JADE1 mRNA (PMID 34911549)
- [Air Pollutants results in increased abundance of Ozone] which results in decreased expression of JADE1 mRNA (PMID 34911549)
- [Air Pollutants results in increased abundance of [Ozone co-treated with Soot]] which results in decreased expression of JADE2 mRNA (PMID 34911549)
- [Air Pollutants results in increased abundance of [Ozone co-treated with Soot]] which results in decreased expression of JAG2 mRNA (PMID 34911549)
- [Air Pollutants results in increased abundance of Particulate Matter] which results in increased expression of JAG2 mRNA (PMID 32579111)
- [Air Pollutants results in increased abundance of Ozone] which results in increased expression of JAK2 mRNA (PMID 27106289)
- [Air Pollutants results in increased abundance of Particulate Matter] which results in increased expression of JAK2 mRNA (PMID 30682754, 36008994)
- [Air Pollutants results in increased abundance of Particulate Matter] which results in increased expression of JAK3 mRNA (PMID 34416640)
- [Air Pollutants results in increased abundance of Particulate Matter] which results in decreased expression of JAKMIP1 mRNA (PMID 29883952)
- [Air Pollutants results in increased abundance of Particulate Matter] which results in increased expression of JAKMIP1 mRNA (PMID 32579111)
- [Air Pollutants results in increased abundance of [Ozone co-treated with Soot]] which results in decreased expression of JAM2 mRNA (PMID 34911549)
- [Air Pollutants results in increased abundance of Particulate Matter] which results in decreased expression of JAM2 mRNA (PMID 36008994)
- [Air Pollutants results in increased abundance of [Ozone co-treated with Soot]] which results in decreased expression of JAML mRNA (PMID 34911549)
- [Air Pollutants results in increased abundance of Soot] which results in increased expression of JAML mRNA (PMID 34911549)
- [Air Pollutants results in increased abundance of [Ozone co-treated with Soot]] which results in decreased expression of JCAD mRNA (PMID 34911549)
- [Air Pollutants results in increased abundance of Ozone] which results in decreased expression of JCHAIN mRNA (PMID 34911549)
- [Air Pollutants results in increased abundance of Particulate Matter] which results in increased expression of JCHAIN mRNA (PMID 34416640)
- [Air Pollutants results in increased abundance of [Ozone co-treated with Soot]] which results in increased expression of JHY mRNA (PMID 34911549)
- [Air Pollutants results in increased abundance of Particulate Matter] which results in increased expression of JKAMP mRNA (PMID 32579111)
- [Air Pollutants results in increased abundance of [Ozone co-treated with Soot]] which results in increased expression of JMJD7 mRNA (PMID 34911549)
- [Air Pollutants results in increased abundance of Ozone] which results in increased expression of JMJD7 mRNA (PMID 34911549)
- [Air Pollutants results in increased abundance of Ozone] which results in decreased expression of JPH2 mRNA (PMID 34911549)
- [Air Pollutants results in increased abundance of Particulate Matter] which results in increased expression of JPH3 mRNA (PMID 32579111)
- [Air Pollutants results in increased abundance of Particulate Matter] which results in increased expression of JPH4 mRNA (PMID 32579111)
- [Air Pollutants results in increased abundance of [Ozone co-treated with Soot]] which results in increased expression of JPT2 mRNA (PMID 34911549)
- [Air Pollutants results in increased abundance of Ozone] which results in increased expression of JPT2 mRNA (PMID 34911549)
- [Air Pollutants results in increased abundance of Ozone] which results in decreased expression of JUN mRNA (PMID 34911549)
- [Air Pollutants results in increased abundance of Particulate Matter] which results in decreased expression of JUN mRNA (PMID 20932730)
- [Air Pollutants results in increased abundance of Particulate Matter] which results in increased expression of JUN mRNA (PMID 30682754, 34331613)
- [Air Pollutants results in increased abundance of Particulate Matter] which results in increased expression of JUN protein (PMID 34331613)
- [Air Pollutants results in increased abundance of [Ozone co-treated with Soot]] which results in increased expression of JUNB mRNA (PMID 34911549)
- [Air Pollutants results in increased abundance of Particulate Matter] which results in increased expression of JUNB mRNA (PMID 36008994)
- [Air Pollutants results in increased abundance of Ozone] which results in decreased expression of JUND mRNA (PMID 34911549)
- [Air Pollutants results in increased abundance of Particulate Matter] which results in increased expression of JUP mRNA (PMID 32579111)
- [Air Pollutants results in increased abundance of [Ozone co-treated with Soot]] which results in decreased expression of KANK3 mRNA (PMID 34911549)
- [Air Pollutants results in increased abundance of Ozone] which results in decreased expression of KANK3 mRNA (PMID 34911549)
- [Air Pollutants results in increased abundance of Soot] which results in decreased expression of KANK3 mRNA (PMID 34911549)
- [Air Pollutants results in increased abundance of [Ozone co-treated with Soot]] which results in decreased expression of KANK4 mRNA (PMID 34911549)
- [Air Pollutants results in increased abundance of [Ozone co-treated with Soot]] which results in decreased expression of KANSL2 mRNA (PMID 34911549)
- [Air Pollutants results in increased abundance of Particulate Matter] which results in increased expression of KAP mRNA (PMID 39002939)
- [Air Pollutants results in increased abundance of Ozone] which results in decreased expression of KAT2B mRNA (PMID 27106289)
- [Air Pollutants results in increased abundance of [Ozone co-treated with Soot]] which results in decreased expression of KAT6B mRNA (PMID 34911549)
- [Air Pollutants results in increased abundance of Particulate Matter] which results in increased expression of KAT6B mRNA (PMID 32579111)
- [Air Pollutants results in increased abundance of [Ozone co-treated with Soot]] which results in increased expression of KATNAL1 mRNA (PMID 34911549)
- [Air Pollutants results in increased abundance of Ozone] which results in decreased expression of KATNAL1 mRNA (PMID 27106289)
- [Air Pollutants results in increased abundance of [Ozone co-treated with Soot]] which results in increased expression of KATNAL2 mRNA (PMID 34911549)
- [Air Pollutants results in increased abundance of Ozone] which results in increased expression of KATNAL2 mRNA (PMID 34911549)
- [Air Pollutants results in increased abundance of [Ozone co-treated with Soot]] which results in increased expression of KATNB1 mRNA (PMID 34911549)
- [Air Pollutants results in increased abundance of Particulate Matter] which results in increased expression of KATNB1 mRNA (PMID 32579111)
- [Air Pollutants results in increased abundance of Particulate Matter] which results in increased expression of KATNIP mRNA (PMID 32579111)
- [Air Pollutants results in increased abundance of Soot] which results in increased expression of KAZN mRNA (PMID 34911549)
- [Air Pollutants results in increased abundance of [Ozone co-treated with Soot]] which results in increased expression of KBTBD6 mRNA (PMID 34911549)
- [Air Pollutants results in increased abundance of [Ozone co-treated with Soot]] which results in decreased expression of KCNA2 mRNA (PMID 34911549)
- [Air Pollutants results in increased abundance of Ozone] which results in decreased expression of KCNA2 mRNA (PMID 34911549)
- [Air Pollutants results in increased abundance of [Ozone co-treated with Soot]] which results in decreased expression of KCNAB2 mRNA (PMID 34911549)
- [Air Pollutants results in increased abundance of Particulate Matter] which results in increased expression of KCNAB2 mRNA (PMID 32579111)
- [Air Pollutants results in increased abundance of [Ozone co-treated with Soot]] which results in increased expression of KCNB1 mRNA (PMID 34911549)
- [Air Pollutants results in increased abundance of Ozone] which results in increased expression of KCNB1 mRNA (PMID 34911549)
- [Air Pollutants results in increased abundance of Particulate Matter] which results in increased expression of KCNB1 mRNA (PMID 32579111)
- [Air Pollutants results in increased abundance of Particulate Matter] which results in increased expression of KCNC1 mRNA (PMID 32579111)
- [Air Pollutants results in increased abundance of Particulate Matter] which results in increased expression of KCNC3 mRNA (PMID 32579111)
- [Air Pollutants results in increased abundance of Particulate Matter] which results in increased expression of KCNC4 mRNA (PMID 32579111)
- [Air Pollutants results in increased abundance of Particulate Matter] which results in increased expression of KCND1 mRNA (PMID 32579111)
- [Air Pollutants results in increased abundance of Ozone] which results in decreased expression of KCND3 mRNA (PMID 34911549)
- [Air Pollutants results in increased abundance of Particulate Matter] which results in decreased expression of KCND3 mRNA (PMID 29883952)
- [Air Pollutants results in increased abundance of Ozone] which results in decreased expression of KCNE3 mRNA (PMID 34911549)
- [Air Pollutants results in increased abundance of [Ozone co-treated with Soot]] which results in decreased expression of KCNF1 mRNA (PMID 34911549)
- [Air Pollutants results in increased abundance of Ozone] which results in decreased expression of KCNF1 mRNA (PMID 34911549)
- [Air Pollutants results in increased abundance of Particulate Matter] which results in increased expression of KCNF1 mRNA (PMID 32579111, 34356074)
- [Air Pollutants results in increased abundance of Particulate Matter] which results in increased expression of KCNG1 mRNA (PMID 32579111)
- [Air Pollutants results in increased abundance of Particulate Matter] which results in increased expression of KCNH3 mRNA (PMID 32579111)
- [Air Pollutants results in increased abundance of Particulate Matter] which results in increased expression of KCNH4 mRNA (PMID 32579111)
- [Air Pollutants results in increased abundance of Ozone] which results in decreased expression of KCNIP4 mRNA (PMID 34911549)
- [Air Pollutants results in increased abundance of Particulate Matter] which results in decreased expression of KCNJ11 mRNA (PMID 29883952)
- [Air Pollutants results in increased abundance of Particulate Matter] which results in increased expression of KCNJ11 mRNA (PMID 32579111)
- [Air Pollutants results in increased abundance of Particulate Matter] which results in decreased expression of KCNJ12 mRNA (PMID 29883952)
- [Air Pollutants results in increased abundance of Particulate Matter] which results in increased expression of KCNJ2 mRNA (PMID 32780721)
- [Air Pollutants results in increased abundance of Ozone] which results in decreased expression of KCNJ5 mRNA (PMID 34911549)
- [Air Pollutants results in increased abundance of [Ozone co-treated with Soot]] which results in increased expression of KCNK1 mRNA (PMID 34911549)
- [Air Pollutants results in increased abundance of [Ozone co-treated with Soot]] which results in decreased expression of KCNK3 mRNA (PMID 34911549)
- [Air Pollutants results in increased abundance of Ozone] which results in decreased expression of KCNK3 mRNA (PMID 34911549)
- [Air Pollutants results in increased abundance of [Ozone co-treated with Soot]] which results in decreased expression of KCNK5 mRNA (PMID 34911549)
- [Air Pollutants results in increased abundance of Ozone] which results in decreased expression of KCNK5 mRNA (PMID 34911549)
- [Air Pollutants results in increased abundance of Particulate Matter] which results in increased expression of KCNK9 mRNA (PMID 32579111)
- [Air Pollutants results in increased abundance of Ozone] which results in decreased expression of KCNMA1 mRNA (PMID 27106289)
- [Air Pollutants results in increased abundance of Ozone] which results in decreased expression of KCNMB4 mRNA (PMID 34911549)
- [Air Pollutants results in increased abundance of Ozone] which results in decreased expression of KCNN2 mRNA (PMID 27106289)
- [Air Pollutants results in increased abundance of [Ozone co-treated with Soot]] which results in increased expression of KCNN3 mRNA (PMID 34911549)
- [Air Pollutants results in increased abundance of Ozone] which results in increased expression of KCNN3 mRNA (PMID 34911549)
- [Air Pollutants results in increased abundance of Particulate Matter] which affects the expression of KCNN3 mRNA (PMID 32636363)
- [Air Pollutants results in increased abundance of Soot] which results in increased expression of KCNN3 mRNA (PMID 34911549)
- [Air Pollutants results in increased abundance of Ozone] which results in decreased expression of KCNQ1OT1 mRNA (PMID 27106289)
- [Air Pollutants results in increased abundance of [Ozone co-treated with Soot]] which results in decreased expression of KCNQ4 mRNA (PMID 34911549)
- [Air Pollutants results in increased abundance of [Ozone co-treated with Soot]] which results in decreased expression of KCNQ5 mRNA (PMID 34911549)
- [Air Pollutants results in increased abundance of Particulate Matter] which results in increased expression of KCNT1 mRNA (PMID 32579111)
- [Air Pollutants results in increased abundance of [Ozone co-treated with Soot]] which results in increased expression of KCTD1 mRNA (PMID 34911549)
- [Air Pollutants results in increased abundance of Particulate Matter] which results in decreased expression of KCTD12 mRNA (PMID 29883952)
- [Air Pollutants results in increased abundance of [Ozone co-treated with Soot]] which results in decreased expression of KCTD12B mRNA (PMID 34911549)
- [Air Pollutants results in increased abundance of Particulate Matter] which results in increased expression of KCTD2 mRNA (PMID 29883952)
- [Air Pollutants results in increased abundance of Ozone] which results in increased expression of KCTD9 mRNA (PMID 34911549)
- [Air Pollutants results in increased abundance of Ozone] which results in increased expression of KDELR3 mRNA (PMID 34911549)
- [Air Pollutants results in increased abundance of Particulate Matter] which results in increased expression of KDM4A mRNA (PMID 32579111)
- [Air Pollutants results in increased abundance of [Ozone co-treated with Soot]] which results in decreased expression of KDM4B mRNA (PMID 34911549)
- [Air Pollutants results in increased abundance of Particulate Matter] which results in increased expression of KDM4B mRNA (PMID 32579111)
- [Air Pollutants results in increased abundance of Particulate Matter] which results in increased expression of KDM5C mRNA (PMID 39180775)
- [Air Pollutants results in increased abundance of Particulate Matter] which results in decreased expression of KDM5D mRNA (PMID 39002939)
- [Air Pollutants results in increased abundance of Particulate Matter] which results in increased expression of KDM6A mRNA (PMID 39180775)
- [Air Pollutants results in increased abundance of [Ozone co-treated with Soot]] which results in decreased expression of KDM6B mRNA (PMID 34911549)
- [Air Pollutants results in increased abundance of [Ozone co-treated with Soot]] which results in decreased expression of KDR mRNA (PMID 34911549)
- [Air Pollutants results in increased abundance of [Ozone co-treated with Soot]] which results in increased expression of KHDRBS3 mRNA (PMID 34911549)
- [Air Pollutants results in increased abundance of Particulate Matter] which results in increased expression of KHSRP mRNA (PMID 32579111)
- [Air Pollutants results in increased abundance of [Ozone co-treated with Soot]] which results in increased expression of KIF11 mRNA (PMID 34911549)
- [Air Pollutants results in increased abundance of Ozone] which results in increased expression of KIF11 mRNA (PMID 27106289, 34911549)
- [Air Pollutants results in increased abundance of Particulate Matter] which results in decreased expression of KIF11 mRNA (PMID 36008994, 38705039)
- [Air Pollutants results in increased abundance of [Ozone co-treated with Soot]] which results in increased expression of KIF14 mRNA (PMID 34911549)
- [Air Pollutants results in increased abundance of Ozone] which results in increased expression of KIF14 mRNA (PMID 27106289, 34911549)
- [Air Pollutants results in increased abundance of Particulate Matter] which results in decreased expression of KIF14 mRNA (PMID 36008994)
- [Air Pollutants results in increased abundance of [Ozone co-treated with Soot]] which results in increased expression of KIF15 mRNA (PMID 34911549)
- [Air Pollutants results in increased abundance of Ozone] which results in increased expression of KIF15 mRNA (PMID 34911549)
- [Air Pollutants results in increased abundance of Particulate Matter] which results in decreased expression of KIF15 mRNA (PMID 36008994)
- [Air Pollutants results in increased abundance of Particulate Matter] which results in increased expression of KIF16B mRNA (PMID 29883952)
- [Air Pollutants results in increased abundance of [Ozone co-treated with Soot]] which results in increased expression of KIF18A mRNA (PMID 34911549)
- [Air Pollutants results in increased abundance of Ozone] which results in increased expression of KIF18A mRNA (PMID 34911549)
- [Air Pollutants results in increased abundance of Particulate Matter] which results in decreased expression of KIF18A mRNA (PMID 36008994)
- [Air Pollutants results in increased abundance of [Ozone co-treated with Soot]] which results in increased expression of KIF18B mRNA (PMID 34911549)
- [Air Pollutants results in increased abundance of Ozone] which results in increased expression of KIF18B mRNA (PMID 27106289, 34911549)
- [Air Pollutants results in increased abundance of Particulate Matter] which results in decreased expression of KIF18B mRNA (PMID 36008994)
- [Air Pollutants results in increased abundance of Particulate Matter] which results in increased expression of KIF1A mRNA (PMID 32579111)
- [Air Pollutants results in increased abundance of [Ozone co-treated with Soot]] which results in increased expression of KIF20A mRNA (PMID 34911549)
- [Air Pollutants results in increased abundance of Ozone] which results in increased expression of KIF20A mRNA (PMID 27106289, 34911549)
- [Air Pollutants results in increased abundance of Particulate Matter] which results in decreased expression of KIF20A mRNA (PMID 36008994)
- [Air Pollutants results in increased abundance of Particulate Matter] which results in increased expression of KIF20A mRNA (PMID 34356074)
- [Air Pollutants results in increased abundance of Soot] which results in increased expression of KIF20A mRNA (PMID 34911549)
- [Air Pollutants results in increased abundance of Ozone] which results in increased expression of KIF20B mRNA (PMID 27106289)
- [Air Pollutants results in increased abundance of Particulate Matter] which results in decreased expression of KIF20B mRNA (PMID 36008994)
- [Air Pollutants results in increased abundance of Ozone] which results in decreased expression of KIF21A mRNA (PMID 27106289)
- [Air Pollutants results in increased abundance of [Ozone co-treated with Soot]] which results in decreased expression of KIF21B mRNA (PMID 34911549)
- [Air Pollutants results in increased abundance of Particulate Matter] which results in increased expression of KIF21B mRNA (PMID 32579111)
- [Air Pollutants results in increased abundance of [Ozone co-treated with Soot]] which results in increased expression of KIF22 mRNA (PMID 34911549)
- [Air Pollutants results in increased abundance of Ozone] which results in increased expression of KIF22 mRNA (PMID 24381131, 27106289, 34911549)
- [Air Pollutants results in increased abundance of Particulate Matter] which results in decreased expression of KIF22 mRNA (PMID 36008994)
- [Air Pollutants results in increased abundance of [Ozone co-treated with Soot]] which results in increased expression of KIF23 mRNA (PMID 34911549)
- [Air Pollutants results in increased abundance of Ozone] which results in increased expression of KIF23 mRNA (PMID 27106289, 34911549)
- [Air Pollutants results in increased abundance of Particulate Matter] which results in decreased expression of KIF23 mRNA (PMID 36008994)
- [Air Pollutants results in increased abundance of [Ozone co-treated with Soot]] which results in increased expression of KIF24 mRNA (PMID 34911549)
- [Air Pollutants results in increased abundance of Ozone] which results in increased expression of KIF24 mRNA (PMID 34911549)
- [Air Pollutants results in increased abundance of [Ozone co-treated with Soot]] which results in decreased expression of KIF26A mRNA (PMID 34911549)
- [Air Pollutants results in increased abundance of Ozone] which results in decreased expression of KIF26B mRNA (PMID 27106289)
- [Air Pollutants results in increased abundance of [Ozone co-treated with Soot]] which results in decreased expression of KIF27 mRNA (PMID 34911549)
- [Air Pollutants results in increased abundance of [Ozone co-treated with Soot]] which results in increased expression of KIF2C mRNA (PMID 34911549)
- [Air Pollutants results in increased abundance of Ozone] which results in increased expression of KIF2C mRNA (PMID 27106289, 34911549)
- [Air Pollutants results in increased abundance of Particulate Matter] which results in decreased expression of KIF2C mRNA (PMID 36008994)
- [Air Pollutants results in increased abundance of [Ozone co-treated with Soot]] which results in decreased expression of KIF3C mRNA (PMID 34911549)
- [Air Pollutants results in increased abundance of Particulate Matter] which results in increased expression of KIF3C mRNA (PMID 32579111)
- [Air Pollutants results in increased abundance of [Ozone co-treated with Soot]] which results in increased expression of KIF4 mRNA (PMID 34911549)
- [Air Pollutants results in increased abundance of Ozone] which results in increased expression of KIF4 mRNA (PMID 27106289, 34911549)
- [Air Pollutants results in increased abundance of Particulate Matter] which results in decreased expression of KIF4 mRNA (PMID 36008994)
- [Air Pollutants results in increased abundance of [Ozone co-treated with Soot]] which results in increased expression of KIFC1 mRNA (PMID 34911549)
- [Air Pollutants results in increased abundance of Ozone] which results in increased expression of KIFC1 mRNA (PMID 27106289, 34911549)
- [Air Pollutants results in increased abundance of Ozone] which results in decreased expression of KIFC2 mRNA (PMID 27106289)
- [Air Pollutants results in increased abundance of [Ozone co-treated with Soot]] which results in increased expression of KIFC5B mRNA (PMID 34911549)
- [Air Pollutants results in increased abundance of Ozone] which results in increased expression of KIFC5B mRNA (PMID 27106289)
- [Air Pollutants results in increased abundance of Ozone] which results in increased expression of KIR3DL1 mRNA (PMID 27106289)
- [MBL1 co-treated with MBL2] promotes the reaction [[Air Pollutants results in increased abundance of Ozone] which results in increased expression of KIR3DL2 mRNA] (PMID 27106289)
- [Air Pollutants results in increased abundance of Particulate Matter] which results in increased expression of KIRREL3 mRNA (PMID 32579111)
- [Air Pollutants results in increased abundance of Ozone] which results in decreased expression of KISS1 mRNA (PMID 27106289)
- [Air Pollutants results in increased abundance of [Ozone co-treated with Soot]] which results in decreased expression of KIT mRNA (PMID 34911549)
- [Air Pollutants results in increased abundance of [Ozone co-treated with Soot]] which results in decreased expression of KITL mRNA (PMID 34911549)
- [Air Pollutants results in increased abundance of Particulate Matter] which results in increased expression of KL mRNA (PMID 32579111)
- [Air Pollutants results in increased abundance of [Ozone co-treated with Soot]] which results in decreased expression of KLC1 mRNA (PMID 34911549)
- [Air Pollutants results in increased abundance of Ozone] which results in decreased expression of KLC1 mRNA (PMID 34911549)
- [Air Pollutants results in increased abundance of Particulate Matter] which results in increased expression of KLC2 mRNA (PMID 32579111)
- [Air Pollutants results in increased abundance of Particulate Matter] which results in decreased expression of KLC4 mRNA (PMID 29883952)
- [Air Pollutants results in increased abundance of [Ozone co-treated with Soot]] which results in decreased expression of KLF11 mRNA (PMID 34911549)
- [Air Pollutants results in increased abundance of Ozone] which results in decreased expression of KLF11 mRNA (PMID 34911549)
- [Air Pollutants results in increased abundance of [Ozone co-treated with Soot]] which results in decreased expression of KLF13 mRNA (PMID 34911549)
- [Air Pollutants results in increased abundance of Particulate Matter] which results in increased expression of KLF13 mRNA (PMID 32579111)
- [Air Pollutants results in increased abundance of [Ozone co-treated with Soot]] which results in decreased expression of KLF15 mRNA (PMID 34911549)
- [Air Pollutants results in increased abundance of Ozone] which results in decreased expression of KLF15 mRNA (PMID 27106289, 34911549)
- [Air Pollutants results in increased abundance of [Ozone co-treated with Soot]] which results in decreased expression of KLF2 mRNA (PMID 34911549)
- [Air Pollutants results in increased abundance of Ozone] which results in decreased expression of KLF2 mRNA (PMID 27106289, 34911549)
- [Air Pollutants results in increased abundance of Particulate Matter] which results in increased expression of KLF2 mRNA (PMID 34327871)
- [Air Pollutants results in increased abundance of Soot] which results in decreased expression of KLF2 mRNA (PMID 34911549)
- [Air Pollutants results in increased abundance of [Ozone co-treated with Soot]] which results in decreased expression of KLF4 mRNA (PMID 34911549)
- [Air Pollutants results in increased abundance of Ozone] which results in decreased expression of KLF4 mRNA (PMID 34911549)
- [Air Pollutants results in increased abundance of Ozone] which results in decreased expression of KLF6 mRNA (PMID 34911549)
- [Air Pollutants results in increased abundance of [Ozone co-treated with Soot]] which results in decreased expression of KLF7 mRNA (PMID 34911549)
- [Air Pollutants results in increased abundance of Ozone] which results in decreased expression of KLF7 mRNA (PMID 34911549)
- [Air Pollutants results in increased abundance of Particulate Matter] which results in increased expression of KLF7 mRNA (PMID 32579111, 36008994)
- [Air Pollutants results in increased abundance of [Ozone co-treated with Soot]] which results in decreased expression of KLF9 mRNA (PMID 34911549)
- [Air Pollutants results in increased abundance of Ozone] which results in decreased expression of KLF9 mRNA (PMID 34911549)
- [Air Pollutants results in increased abundance of Particulate Matter] which results in increased expression of KLHDC4 mRNA (PMID 29883952)
- [Air Pollutants results in increased abundance of [Ozone co-treated with Soot]] which results in increased expression of KLHDC8A mRNA (PMID 34911549)
- [Air Pollutants results in increased abundance of [Ozone co-treated with Soot]] which results in increased expression of KLHDC9 mRNA (PMID 34911549)
- [Air Pollutants results in increased abundance of Ozone] which results in increased expression of KLHDC9 mRNA (PMID 34911549)
- [Air Pollutants results in increased abundance of [Ozone co-treated with Soot]] which results in decreased expression of KLHL18 mRNA (PMID 34911549)
- [Air Pollutants results in increased abundance of [Ozone co-treated with Soot]] which results in decreased expression of KLHL26 mRNA (PMID 34911549)
- [Air Pollutants results in increased abundance of Particulate Matter] which results in increased expression of KLHL26 mRNA (PMID 32579111)
- [Air Pollutants results in increased abundance of Particulate Matter] which results in increased expression of KLHL3 mRNA (PMID 32579111)
- [Air Pollutants results in increased abundance of Particulate Matter] which results in decreased expression of KLHL30 mRNA (PMID 36008994)
- [Air Pollutants results in increased abundance of Particulate Matter] which results in increased expression of KLHL34 mRNA (PMID 32579111)
- [Air Pollutants results in increased abundance of [Ozone co-treated with Soot]] which results in decreased expression of KLHL36 mRNA (PMID 34911549)
- [Air Pollutants results in increased abundance of [Ozone co-treated with Soot]] which results in decreased expression of KLHL6 mRNA (PMID 34911549)
- [Air Pollutants results in increased abundance of [Ozone co-treated with Soot]] which results in increased expression of KLK10 mRNA (PMID 34911549)
- [Air Pollutants results in increased abundance of Ozone] which results in increased expression of KLK10 mRNA (PMID 34911549)
- [Air Pollutants results in increased abundance of [Ozone co-treated with Soot]] which results in increased expression of KLK13 mRNA (PMID 34911549)
- [Air Pollutants results in increased abundance of Ozone] which results in increased expression of KLK13 mRNA (PMID 34911549)
- [[Air Pollutants results in increased abundance of Particulate Matter] which co-treated with Ovalbumin] results in increased expression of KLK13 mRNA (PMID 32846909)
